Organism: Homo sapiens
Source: UbiBrowser, known E3 ligase substrates

Substrates (5):
- EPHB2 (EPH receptor B2): PMID 33280498
- RNF186 (ring finger protein 186): PMID 23896122
- EPHB3 (EPH receptor B3): PMID 33280498
- SESN2 (sestrin 2): PMID 31586034
- BNIP1 (BCL2 interacting protein 1): PMID 23896122

E3 family: RING
E3 ubiquitin ligase: RNF186 (ring finger protein 186)
